A KEGG reference pathway (all organisms)

## Reaction sequence 1
(1) Pretetramid => 6-Methylpretetramide. Reaction R09189: S-Adenosyl-L-methionine + Pretetramid <=> S-Adenosyl-L-homocysteine + 6-Methylpretetramide [EC 2.1.1.-]. Catalysed by C-methyltransferase (oxyF, K14251).
(2) 6-Methylpretetramide => 4-Hydroxy-6-methylpretetramide. Reaction R05463: 6-Methylpretetramide + NADPH + Oxygen + H+ <=> 4-Hydroxy-6-methylpretetramide + NADP+ + H2O [EC 1.14.13.232]. Catalysed by 6-methylpretetramide 4-monooxygenase (oxyE, K14253).
(3) 4-Hydroxy-6-methylpretetramide => 4-Keto-anhydrotetracycline. Reaction R05462: 4-Hydroxy-6-methylpretetramide + NADPH + Oxygen + H+ <=> 4-Keto-anhydrotetracycline + NADP+ + H2O [EC 1.14.13.233]. Catalysed by 6-methylpretetramide 4-monooxygenase / 4-hydroxy-6-methylpretetramide 12a-monooxygenase (oxyL, K14252).
  Alternative to steps 2-3: 6-Methylpretetramide => 4-Keto-anhydrotetracycline. Reaction R09190: 6-Methylpretetramide + 2 NADPH + 2 H+ + 2 Oxygen <=> 4-Keto-anhydrotetracycline + 2 NADP+ + 2 H2O [EC 1.14.13.232, 1.14.13.233]. Catalysed by 6-methylpretetramide 4-monooxygenase / 4-hydroxy-6-methylpretetramide 12a-monooxygenase (oxyL, K14252).
(4) Reaction R09197: 4-Keto-anhydrotetracycline <=> 4-Amino-anhydrotetracycline. Catalysed by aminotransferase (oxyQ, K14254).
(5) 4-Amino-anhydrotetracycline => Anhydrotetracycline. Reaction R09191: 4-Amino-anhydrotetracycline + 2 S-Adenosyl-L-methionine <=> Anhydrotetracycline + 2 S-Adenosyl-L-homocysteine [EC 2.1.1.335]. Catalysed by 4-amino-anhydrotetracycline N4-methyltransferase (oxyT, ctcO, K14255).
(6) Anhydrotetracycline => 5a,11a-Dehydrotetracycline. Reaction R04060: Anhydrotetracycline + Oxygen + NADPH + H+ <=> 5a,11a-Dehydrotetracycline + NADP+ + H2O [EC 1.14.13.38]. Catalysed by anhydrotetracycline 6-monooxygenase / 5a,11a-dehydrotetracycline 5-monooxygenase (oxyS, cts8, K14256).
(7) 5a,11a-Dehydrotetracycline => Tetracycline. Reaction R05459: Tetracycline + Coenzyme F420 <=> 5a,11a-Dehydrotetracycline + Reduced coenzyme F420 [EC 1.3.98.4]. Catalysed by 5a,11a-dehydrotetracycline reductase (oxyR, ctcR, K21301).
(8) From the product of step 6: 5a,11a-Dehydrotetracycline => 5a,11a-Dehydrooxytetracycline. Reaction R09198: 5a,11a-Dehydrotetracycline + NADPH + H+ + Oxygen <=> 5a,11a-Dehydrooxytetracycline + NADP+ + H2O [EC 1.14.13.234]. Catalysed by anhydrotetracycline 6-monooxygenase / 5a,11a-dehydrotetracycline 5-monooxygenase (oxyS, cts8, K14256).
(9) 5a,11a-Dehydrooxytetracycline => Oxytetracycline. Reaction R09192: Oxytetracycline + Coenzyme F420 <=> 5a,11a-Dehydrooxytetracycline + Reduced coenzyme F420 [EC 1.3.98.4]. Catalysed by 5a,11a-dehydrotetracycline reductase (oxyR, ctcR, K21301).

## Reaction sequence 2
(1) 4-Demethylpremithramycinone => Premithramycinone. Reaction R06715: 4-Demethylpremithramycinone + S-Adenosyl-L-methionine <=> Premithramycinone + S-Adenosyl-L-homocysteine [EC 2.1.1.-]. Catalysed by O-methyltransferase (mtmMI, K15959).
(2) Premithramycinone => Premithramycin A1. Reaction R06716: Premithramycinone + dTDP-D-olivose <=> Premithramycin A1 + dTDP [EC 2.4.1.-]. Catalysed by glycosyltransferase (mtmGIV, K15960).
(3) Premithramycin A1 => Premithramycin A2'. Reaction R06717: Premithramycin A1 + dTDP-D-oliose <=> Premithramycin A2' + dTDP [EC 2.4.1.-]. Catalysed by glycosyltransferase (mtmGIII, K15961).
(4) Premithramycin A2' => Premithramycin A3'. Reaction R06718: Premithramycin A2' + dTDP-D-mycarose <=> Premithramycin A3' + dTDP. Catalysed by glycosyltransferase (mtmGIV, K15960); D-mycarose 3-C-methyltransferase (mtmC, K15962).
(5) Premithramycin A3' => Premithramycin A3. Reaction R06719: Premithramycin A3' + S-Adenosyl-L-methionine <=> Premithramycin A3 + S-Adenosyl-L-homocysteine [EC 2.1.1.-]. Catalysed by C-methyltransferase (mtmMII, K15963).
(6) Premithramycin A3 => 3A-Deolivosylpremithramycin B. Reaction R09351: Premithramycin A3 + dTDP-D-olivose <=> 3A-Deolivosylpremithramycin B + dTDP [EC 2.4.1.-]. Catalysed by glycosyltransferase (mtmGI, K15964).
(7) 3A-Deolivosylpremithramycin B => Premithramycin B. Reaction R09352: 3A-Deolivosylpremithramycin B + dTDP-D-olivose <=> Premithramycin B + dTDP [EC 2.4.1.-]. Catalysed by glycosyltransferase (mtmGII, K15965).
(8) Premithramycin B => Mithramycin DK. Reaction R09353: Premithramycin B + NADPH + H+ + Oxygen <=> Mithramycin DK + NADP+ + CO2 [EC 1.14.13.-]. Catalysed by monooxygenase (mtmOIV, K15966).
(9) Reaction R09354: Mithramycin DK <=> Mithramycin. Catalysed by ketoreductase (mtmW, K15967).

## Reaction sequence 3
(1) Pretetramid => 6-Methylpretetramide. Reaction R09189 (oxyF), as in step 1 of reaction sequence 1.
(2) 6-Methylpretetramide => 4-Hydroxy-6-methylpretetramide. Reaction R05463 (oxyE), as in step 2 of reaction sequence 1.
(3) 4-Hydroxy-6-methylpretetramide => 4-Keto-anhydrotetracycline. Reaction R05462 (oxyL), as in step 3 of reaction sequence 1.
  Alternative to steps 2-3: 6-Methylpretetramide => 4-Keto-anhydrotetracycline. Reaction R09190 (oxyL), as in the alternative to steps 2-3 of reaction sequence 1.
(4) 4-Keto-anhydrotetracycline => 4-Amino-anhydrotetracycline. Reaction R09197 (oxyQ), as in step 4 of reaction sequence 1.
(5) 4-Amino-anhydrotetracycline => Anhydrotetracycline. Reaction R09191 (oxyT), as in step 5 of reaction sequence 1.
(6) Anhydrotetracycline => 5a,11a-Dehydrotetracycline. Reaction R04060 (oxyS), as in step 6 of reaction sequence 1.
(7) 5a,11a-Dehydrotetracycline => Tetracycline. Reaction R05459 (oxyR), as in step 7 of reaction sequence 1.
(8) Tetracycline => Chlortetracycline. Reaction R11478: Tetracycline + FADH2 + Cl- + Oxygen + H+ <=> Chlortetracycline + FAD + 2 H2O [EC 1.14.19.49]. Catalysed by tetracycline 7-halogenase / FADH2 O2-dependent halogenase (ctcP, cts4, K14257).

## Reaction sequence 4
(1) Deoxynogalonate => Nogalonate. Reaction R09327: Deoxynogalonate + Oxygen <=> Nogalonate + H2O [EC 1.13.12.22]. Catalysed by deoxynogalonate / 12-deoxyaklanonic acid monooxygenase (snoaB, dnrG, K15941).
(2) Nogalonate => Methyl nogalonate. Reaction R06675: Nogalonate + S-Adenosyl-L-methionine <=> Methyl nogalonate + S-Adenosyl-L-homocysteine [EC 2.1.1.-]. Catalysed by O-methyltransferase / aklanonic acid methyltransferase (snoaC, dnrC, K15942).
(3) Reaction R09328: Methyl nogalonate <=> Nogalaviketone [EC 5.5.1.26]. Catalysed by nogalonic acid methyl ester cyclase / aklanonic acid methyl ester cyclase (snoaL, dnrD, K15943).
(4) Nogalaviketone => Nogalavinone. Reaction R09329: Nogalaviketone + NADPH + H+ <=> Nogalavinone + NADP+ [EC 1.1.1.-]. Catalysed by nogalaviketone/aklaviketone reductase (snoaF, dnrE, K15944).
(5) New starting compound: 12-Deoxyaklanonic acid => Aklanonate. Reaction R06679: 12-Deoxyaklanonic acid + Oxygen <=> Aklanonate + H2O [EC 1.13.12.-]. Catalysed by deoxynogalonate / 12-deoxyaklanonic acid monooxygenase (snoaB, dnrG, K15941).
(6) Aklanonate => Methyl aklanonate. Reaction R06680: Aklanonate + S-Adenosyl-L-methionine <=> Methyl aklanonate + S-Adenosyl-L-homocysteine [EC 2.1.1.288]. Catalysed by O-methyltransferase / aklanonic acid methyltransferase (snoaC, dnrC, K15942).
(7) Reaction R06681: Methyl aklanonate <=> Aklaviketone [EC 5.5.1.23]. Catalysed by nogalonic acid methyl ester cyclase / aklanonic acid methyl ester cyclase (snoaL, dnrD, K15943).
(8) Aklaviketone => Aklavinone. Reaction R06682: Aklaviketone + NADPH + H+ <=> Aklavinone + NADP+ [EC 1.1.1.362]. Catalysed by nogalaviketone/aklaviketone reductase (snoaF, dnrE, K15944).

## Reaction sequence 5
(1) Tetracenomycin F2 => Tetracenomycin F1. Reaction R06699: Tetracenomycin F2 <=> Tetracenomycin F1 + H2O [EC 4.2.1.154]. Catalysed by tetracenomycin F2 cyclase (tcmI, K15968).
(2) Tetracenomycin F1 => Tetracenomycin D3. Reaction R06700: Tetracenomycin F1 + Oxygen <=> Tetracenomycin D3 + H2O [EC 1.13.12.21]. Catalysed by tetracenomycin F1 monooxygenase (tcmH, K15969).
(3) Reaction R06701: Tetracenomycin D3 <=> Tetracenomycin B3. Catalysed by multifunctional cyclase / dehydratase / O-methyltransferase (tcmN, K15886).
(4) Reaction R06702: Tetracenomycin B3 <=> Tetracenomycin E. Catalysed by 8-O-methyltransferase (tcmO, K15970).
(5) Tetracenomycin E => Tetracenomycin A2. Reaction R06703: Tetracenomycin E + S-Adenosyl-L-methionine <=> Tetracenomycin A2 + S-Adenosyl-L-homocysteine [EC 2.1.1.-]. Catalysed by O-methyltransferase (tcmP, elmP, K15971).
(6) Tetracenomycin A2 => Tetracenomycin C. Reaction R06704: Tetracenomycin A2 + 2 Oxygen + H2O + 2 NADPH + 2 H+ <=> Tetracenomycin C + 2 NADP+ + 2 H2O [EC 1.14.13.200]. Catalysed by tetracenomycin A2 monooxygenase-dioxygenase (tcmG, elmG, K15972).
(7) From the product of step 3: Tetracenomycin B3 => Tetracenomycin B2. Reaction R06713: S-Adenosyl-L-methionine + Tetracenomycin B3 <=> S-Adenosyl-L-homocysteine + Tetracenomycin B2 [EC 2.1.1.-]. Catalysed by O-methyltransferase (tcmP, elmP, K15971).
(8) Tetracenomycin B2 => 8-Demethyltetracenomycin C. Reaction R10954: Tetracenomycin B2 + 2 Oxygen + H2O + 2 NADPH + 2 H+ <=> 8-Demethyltetracenomycin C + 2 NADP+ + 2 H2O [EC 1.14.13.200]. Catalysed by tetracenomycin A2 monooxygenase-dioxygenase (tcmG, elmG, K15972).

## Reaction sequence 6
(1) Octaketide bicyclic intermediate => (S)-Chiral alcohol. Reaction R09306: Octaketide bicyclic intermediate + NADPH + H+ <=> (S)-Chiral alcohol + NADP+ [EC 1.1.1.-]. Catalysed by ketoreductase RED1 (actVI1, RED1, K05556).
(2) Reaction R09307: (S)-Chiral alcohol <=> (S)-Hemiketal. Catalysed by ketoreductase RED1 (actVI1, RED1, K05556).
(3) (S)-Hemiketal => (S)-DNPA. Reaction R09308: (S)-Hemiketal <=> (S)-DNPA + H2O [EC 4.2.1.-]. Catalysed by ketoreductase RED1 (actVI1, RED1, K05556); actinorhodin biosynthesis protein ActVIA (actVIA, K14626); dehydratase (actVI3, K14627).
(4) Reaction R06695: (S)-DNPA <=> 6-Deoxydihydrokalafungin. Catalysed by enoyl reductase (actVI2, K14628); enoyl reductase (actVI4, K14629).
(5) 6-Deoxydihydrokalafungin => Dihydrokalafungin. Reaction R09314: 6-Deoxydihydrokalafungin + Reduced FMN + Oxygen <=> Dihydrokalafungin + FMN + H2O [EC 1.14.14.-]. Catalysed by two-component flavin-dependent monooxygenase (actVA5, K14630). Then: Reaction R05705: Reduced FMN + NAD+ <=> FMN + NADH + H+ [EC 1.5.1.36, 1.5.1.39, 1.5.1.41, 1.5.1.42, 1.5.1.-]. Catalysed by flavin reductase ActVB (actVB, K14631). Then: Reaction R06696: 6-Deoxydihydrokalafungin + Oxygen <=> Dihydrokalafungin + H2O. Catalysed by C-6 monooxygenase (actVA6, K14632).

## Reaction sequence 7
(1) 8-Demethyltetracenomycin C => 8-Demethyl-8-alpha-L-rhamnosyltetracenomycin C. Reaction R10955: dTDP-L-rhamnose + 8-Demethyltetracenomycin C <=> dTDP + 8-Demethyl-8-alpha-L-rhamnosyltetracenomycin C [EC 2.4.1.331]. Catalysed by 8-demethyltetracenomycin C L-rhamnosyltransferase (elmGT, K19566).
(2) 8-Demethyl-8-alpha-L-rhamnosyltetracenomycin C => 8-Demethyl-8-(2-O-methyl-alpha-L-rhamnosyl)tetracenomycin C. Reaction R10956: S-Adenosyl-L-methionine + 8-Demethyl-8-alpha-L-rhamnosyltetracenomycin C <=> S-Adenosyl-L-homocysteine + 8-Demethyl-8-(2-O-methyl-alpha-L-rhamnosyl)tetracenomycin C [EC 2.1.1.305]. Catalysed by 8-demethyl-8-alpha-L-rhamnosyltetracenomycin-C 2'-O-methyltransferase (elmMI, K19567).
(3) 8-Demethyl-8-(2-O-methyl-alpha-L-rhamnosyl)tetracenomycin C => 8-Demethyl-8-(2,3-di-O-methyl-alpha-L-rhamnosyl)tetracenomycin C. Reaction R10957: S-Adenosyl-L-methionine + 8-Demethyl-8-(2-O-methyl-alpha-L-rhamnosyl)tetracenomycin C <=> S-Adenosyl-L-homocysteine + 8-Demethyl-8-(2,3-di-O-methyl-alpha-L-rhamnosyl)tetracenomycin C [EC 2.1.1.306]. Catalysed by 8-demethyl-8-(2-methoxy-alpha-L-rhamnosyl)tetracenomycin-C 3'-O-methyltransferase (elmMII, K19568).
(4) 8-Demethyl-8-(2,3-di-O-methyl-alpha-L-rhamnosyl)tetracenomycin C => 8-Demethyl-8-(2,3,4-tri-O-methyl-alpha-L-rhamnosyl)tetracenomycin C. Reaction R10958: S-Adenosyl-L-methionine + 8-Demethyl-8-(2,3-di-O-methyl-alpha-L-rhamnosyl)tetracenomycin C <=> S-Adenosyl-L-homocysteine + 8-Demethyl-8-(2,3,4-tri-O-methyl-alpha-L-rhamnosyl)tetracenomycin C [EC 2.1.1.307]. Catalysed by 8-demethyl-8-(2,3-dimethoxy-alpha-L-rhamnosyl)tetracenomycin-C 4'-O-methyltransferase (elmMIII, K19569).
(5) 8-Demethyl-8-(2,3,4-tri-O-methyl-alpha-L-rhamnosyl)tetracenomycin C => Elloramycin A. Reaction R10959: S-Adenosyl-L-methionine + 8-Demethyl-8-(2,3,4-tri-O-methyl-alpha-L-rhamnosyl)tetracenomycin C <=> S-Adenosyl-L-homocysteine + Elloramycin A [EC 2.1.1.-]. Catalysed by 8-demethyl-8-(2,3,4-trimethoxy-alpha-L-rhamnosyl)tetracenomycin-C O-methyltransferase (elmD, K19570).

## Further reactions
  Reaction R06676: Methyl nogalonate <=> Auraviketone [EC 5.5.1.23]. Catalysed by nogalonic acid methyl ester cyclase / aklanonic acid methyl ester cyclase (snoaL, dnrD, K15943).
  Auraviketone => Auramycinone. Reaction R06677: Auraviketone + NADPH + H+ <=> Auramycinone + NADP+ [EC 1.1.1.362]. Catalysed by nogalaviketone/aklaviketone reductase (snoaF, dnrE, K15944).
  Reaction R06678: Methyl nogalonate <=> Dihydro-NAME.
  Reaction R09330: Nogalavinone <=> 1-OH-Nogalamycinone. Catalysed by C-1 hydroxylase (snoaL2, K15945).
  Aklavinone => epsilon-Rhodomycinone. Reaction R06683: Aklavinone + NADPH + H+ + Oxygen <=> epsilon-Rhodomycinone + NADP+ + H2O [EC 1.14.13.180]. Catalysed by aklavinone 12-hydroxylase (dnrF, rdmE, K15950).
  epsilon-Rhodomycinone => Rhodomycin D. Reaction R06684: epsilon-Rhodomycinone + dTDP-beta-L-daunosamine <=> Rhodomycin D + dTDP [EC 2.4.1.-]. Catalysed by glycosyltransferase (dnrS, K15951); glycosyltransferase auxiliary protein (dnrQ, K15952).
  Rhodomycin D => 10-Carboxy-13-deoxycarminomycin. Reaction R06685: Rhodomycin D + H2O <=> 10-Carboxy-13-deoxycarminomycin + Methanol. Catalysed by 10-carbomethoxy-13-deoxycarminomycin esterase (dnrP, dauP, K15953).
  10-Carboxy-13-deoxycarminomycin => 13-Deoxycarminomycin. Reaction R06686: 10-Carboxy-13-deoxycarminomycin <=> 13-Deoxycarminomycin + CO2. Catalysed by 10-carbomethoxy-13-deoxycarminomycin esterase (dnrP, dauP, K15953).
  13-Deoxycarminomycin => 13-Deoxydaunorubicin. Reaction R06687: 13-Deoxycarminomycin + S-Adenosyl-L-methionine <=> 13-Deoxydaunorubicin + S-Adenosyl-L-homocysteine [EC 2.1.1.292]. Catalysed by carminomycin 4-O-methyltransferase (dnrK, dauK, K15954).
  13-Deoxydaunorubicin => 13-Dihydrodaunorubicin. Reaction R06688: 13-Deoxydaunorubicin + NADPH + H+ + Oxygen <=> 13-Dihydrodaunorubicin + NADP+ + H2O [EC 1.14.13.181]. Catalysed by 13-deoxydaunorubicin hydroxylase (doxA, CYP129A, K15955).
  13-Dihydrodaunorubicin => Daunorubicin. Reaction R06689: 13-Dihydrodaunorubicin + NADPH + H+ + Oxygen <=> Daunorubicin + NADP+ + 2 H2O [EC 1.14.13.181]. Catalysed by 13-deoxydaunorubicin hydroxylase (doxA, CYP129A, K15955).
  Daunorubicin => Doxorubicin. Reaction R06690: Daunorubicin + NADPH + H+ + Oxygen <=> Doxorubicin + NADP+ + H2O [EC 1.14.13.181]. Catalysed by 13-deoxydaunorubicin hydroxylase (doxA, CYP129A, K15955).
  Reaction R06694: Daunorubicin <=> (13S)-13-Dihydrodaunorubicin. Catalysed by daunorubicin C-13 ketoreductase (dnrU, K15956).
  13-Deoxycarminomycin => 13-Dihydrocarminomycin. Reaction R06691: 13-Deoxycarminomycin + NADPH + H+ + Oxygen <=> 13-Dihydrocarminomycin + NADP+ + H2O [EC 1.14.13.181]. Catalysed by 13-deoxydaunorubicin hydroxylase (doxA, CYP129A, K15955).
  13-Dihydrocarminomycin => Carminomycin. Reaction R06692: 13-Dihydrocarminomycin + NADPH + H+ + Oxygen <=> Carminomycin + NADP+ + 2 H2O [EC 1.14.13.181]. Catalysed by 13-deoxydaunorubicin hydroxylase (doxA, CYP129A, K15955).
  Carminomycin => Daunorubicin. Reaction R06693: Carminomycin + S-Adenosyl-L-methionine <=> Daunorubicin + S-Adenosyl-L-homocysteine [EC 2.1.1.292]. Catalysed by carminomycin 4-O-methyltransferase (dnrK, dauK, K15954).
  Reaction R09336: epsilon-Rhodomycinone <=> epsilon-Rhodomycin T.
  epsilon-Rhodomycin T => 15-Demethoxy-epsilon-rhodomycin. Reaction R09337: epsilon-Rhodomycin T + H2O <=> 15-Demethoxy-epsilon-rhodomycin + Methanol [EC 3.1.1.95]. Catalysed by aclacinomycin methylesterase (rdmC, K15957).
  15-Demethoxy-epsilon-rhodomycin => beta-Rhodomycin. Reaction R09338: 15-Demethoxy-epsilon-rhodomycin + Oxygen + 2 Glutathione <=> beta-Rhodomycin + CO2 + H2O + Glutathione disulfide. Catalysed by SAM-dependent hydroxylase (rdmB, K15958).
  Aklavinone => Aclacinomycin T. Reaction R09331: Aklavinone + dTDP-beta-L-rhodosamine <=> Aclacinomycin T + dTDP [EC 2.4.1.326]. Catalysed by aklavinone 7-alpha-L-rhodosaminyltransferase (aknS, K15946); aklavinone 7-alpha-L-rhodosaminyltransferase auxiliary protein (aknT, K15947).
  Aclacinomycin T => Aclacinomycin S. Reaction R09332: Aclacinomycin T + dTDP-2-deoxy-beta-L-fucose <=> Aclacinomycin S + dTDP [EC 2.4.1.327]. Catalysed by aclacinomycin-T 2-deoxy-L-fucose transferase (aknK, K15948).
  Reaction R09333: Aclacinomycin S <=> Aclacinomycin N.
  Aclacinomycin N => Aclacinomycin A. Reaction R09334: Aclacinomycin N + Oxygen <=> Aclacinomycin A + Hydrogen peroxide [EC 1.1.3.45]. Catalysed by aclacinomycin-N/aclacinomycin-A oxidase (aknOx, K15949).
  Aclacinomycin A => Aclacinomycin Y. Reaction R09335: Aclacinomycin A + Oxygen <=> Aclacinomycin Y + Hydrogen peroxide [EC 1.3.3.14]. Catalysed by aclacinomycin-N/aclacinomycin-A oxidase (aknOx, K15949).
  Aclacinomycin T => 15-Demethylaclacinomycin T. Reaction R10545: Aclacinomycin T + H2O <=> 15-Demethylaclacinomycin T + Methanol [EC 3.1.1.95]. Catalysed by aclacinomycin methylesterase (rdmC, K15957).
  Reaction R06706: Tetracenomycin F1 <=> Tetracenomycin F1 methylester.
  Reaction R06707: Tetracenomycin F1 <=> Decarboxytetracenomycin F1.
  Reaction R06709: Tetracenomycin D3 <=> Tetracenomycin D3 methylester.
  Reaction R06710: Tetracenomycin D3 <=> Tetracenomycin D1.
  Reaction R06711: Tetracenomycin B3 <=> Tetracenomycin B1.
  Reaction R06714: Tetracenomycin A2 <=> Tetracenomycin X.
  Octaketide bicyclic intermediate => (R)-Chiral alcohol. Reaction R09309: Octaketide bicyclic intermediate + NADPH + H+ <=> (R)-Chiral alcohol + NADP+ [EC 1.1.1.-]. Catalysed by ketoreductase RED2 (gra6, RED2, K14633).
  Reaction R09310: (R)-Chiral alcohol <=> (R)-Hemiketal. Catalysed by ketoreductase RED2 (gra6, RED2, K14633).
  Dihydrokalafungin dihydroquinone form + Reduced FMN => FMN + DHKred-OH. Reaction R09313: Dihydrokalafungin dihydroquinone form + Reduced FMN + Oxygen <=> DHKred-OH + FMN + H2O [EC 1.14.14.-]. Catalysed by two-component flavin-dependent monooxygenase (actVA5, K14630).
  Reaction R06698: Dihydrokalafungin <=> Medermycin.
  Links Dihydrokalafungin and Dihydrokalafungin dihydroquinone form. Reaction R09312: Dihydrokalafungin + NADH + H+ <=> Dihydrokalafungin dihydroquinone form + NAD+.
  Tetrangomycin => Tetrangulol. Reaction R06650: Tetrangomycin <=> Tetrangulol + H2O. Non-enzymatic.
  Reaction R06651: Tetrangulol <=> 8-O-Methyltetrangulol.
  Reaction R06652: 8-O-Methyltetrangulol <=> 19-Hydroxy-8-O-methyltetrangulol.
  Reaction R06655: 19-Hydroxy-8-O-methyltetrangulol <=> PD116740.
  Reaction R06653: Tetrangulol <=> 19-Hydroxytetrangulol.
  Reaction R06654: 19-Hydroxytetrangulol <=> 19-Hydroxy-8-O-methyltetrangulol.
  Reaction R06656: Tetrangomycin <=> Rabelomycin. Catalysed by bifunctional oxygenase/reductase (lndM2, K15930).
  Reaction R09346: Rabelomycin <=> 11-Deoxylandomycinone. Catalysed by bifunctional oxygenase/reductase (lndM2, K15930).
  Reaction R09347: 11-Deoxylandomycinone <=> Landomycin H. Catalysed by D-olivosyltransferase (lndGT2, lanGT2, K15931).
  Reaction R09357: Landomycin H <=> 8-D-Olivosyl-landomycin. Catalysed by reductase LndZ4/LanZ4 (lndZ4, lanZ4, K15932); oxygenase LndZ5/LanZ5 (lndZ5, lanZ5, K15933).
  Reaction R09348: 8-D-Olivosyl-landomycin <=> Landomycin D. Catalysed by D-olivosyltransferase (lndGT1, lanGT1, K15934).
  Reaction R09349: Landomycin D <=> Landomycin E. Catalysed by L-rhodinosyltransferase (lndGT4, lanGT4, K15935).
  Reaction R09360: Landomycin E <=> Landomycin J. Catalysed by D-olivosyltransferase (lanGT3, K26056).
  Reaction R09361: Landomycin J <=> Landomycin B. Catalysed by D-olivosyltransferase (lndGT1, lanGT1, K15934).
  Reaction R09362: Landomycin B <=> Landomycin A. Catalysed by L-rhodinosyltransferase (lndGT4, lanGT4, K15935).
  Urdamycinone B => 100-1. Reaction R06659: Urdamycinone B + dTDP-beta-L-rhodinose <=> 100-1 + dTDP. Catalysed by glycosyltransferase (urdGT1c, K15938).
  100-1 => Urdamycin B. Reaction R06660: 100-1 + dTDP-D-olivose <=> Urdamycin B + dTDP [EC 2.4.1.-]. Catalysed by glycosyltransferase (urdGT1b, K15939).
  Reaction R06661: Urdamycinone B <=> 104-2.
  104-2 => 124-1. Reaction R06662: 104-2 + dTDP-beta-L-rhodinose + dTDP-D-olivose <=> 124-1 + 2 dTDP. Catalysed by glycosyltransferase (urdGT1c, K15938); glycosyltransferase (urdGT1b, K15939).
  Urdamycinone F => Urdamycin F. Reaction R06664: Urdamycinone F + 2 dTDP-beta-L-rhodinose + dTDP-D-olivose <=> Urdamycin F + 3 dTDP. Catalysed by glycosyltransferase (urdGT1a, K15937); glycosyltransferase (urdGT1c, K15938); glycosyltransferase (urdGT1b, K15939).
  Urdamycinone F => Aquayamycin. Reaction R06665: Urdamycinone F <=> Aquayamycin + H2O.
  Aquayamycin => 100-2. Reaction R06666: Aquayamycin + dTDP-beta-L-rhodinose <=> 100-2 + dTDP. Catalysed by glycosyltransferase (urdGT1a, K15937).
  100-2 => Urdamycin G. Reaction R06667: 100-2 + dTDP-beta-L-rhodinose <=> Urdamycin G + dTDP. Catalysed by glycosyltransferase (urdGT1c, K15938).
  Urdamycin G => Urdamycin A. Reaction R06668: Urdamycin G + dTDP-D-olivose <=> Urdamycin A + dTDP [EC 2.4.1.-]. Catalysed by glycosyltransferase (urdGT1b, K15939).
  Reaction R06670: Jadomycin A <=> Jadomycin B [EC 2.4.1.-]. Catalysed by glycosyltransferase (jadS, K15929).
  Reaction R09188: Nonaketamide monocyclic intermediate <=> Nonaketamide tricyclic intermediate. Catalysed by cyclase (oxyN, snoaM, K14250).
  Reaction R09196: Nonaketamide tricyclic intermediate <=> Pretetramid.
  7,9,12-Octaketide intermediate 3 => Octaketide bicyclic intermediate. Reaction R09305: 7,9,12-Octaketide intermediate 3 <=> Octaketide bicyclic intermediate + H2O [EC 4.-.-.-]. Catalysed by cyclase (actIV, K05555).
  Reaction R09325: 7,9,12-Decaketide intermediate 3 <=> Deoxynogalonate. Catalysed by cyclase (oxyN, snoaM, K14250).
  Reaction R09326: 7,9,12-Decaketide intermediate 6 <=> 12-Deoxyaklanonic acid. Catalysed by cyclase (oxyN, snoaM, K14250).
  Reaction R09340: 7,9,12-Decaketide intermediate 3 <=> UWM6. Catalysed by cyclase (jadI, K15926).
  Reaction R09341: UWM6 <=> Rabelomycin. Catalysed by bifunctional hydroxylase/dehydrase (jadH, K15928).
  UWM6 => 2,3-Dehydro-UWM6. Reaction R09342: UWM6 <=> 2,3-Dehydro-UWM6 + H2O. Catalysed by oxygenase (jadF, K15927).
  Reaction R09343: 2,3-Dehydro-UWM6 <=> Dehydrorabelomycin. Catalysed by bifunctional hydroxylase/dehydrase (jadH, K15928).
  Reaction R06671: Dehydrorabelomycin <=> Kinobscurinone.
  Reaction R06672: Kinobscurinone <=> Stealthin C.
  Reaction R06673: Stealthin C <=> Prekinamycin.
  Reaction R06674: Prekinamycin <=> Kinamycin D.
  UWM6 => C1'-C9-Glycosylated UWM6. Reaction R09345: UWM6 + dTDP-D-olivose <=> C1'-C9-Glycosylated UWM6 + dTDP [EC 2.4.1.-]. Catalysed by glycosyltransferase (urdGT2, K15936).
  Reaction R09350: 7,12-Decaketide intermediate 1 <=> Decaketide tricyclic intermediate. Catalysed by cyclase (oxyN, snoaM, K14250).
  Links 9,14-Decaketide intermediate 1 and Tetracenomycin F2. Reaction R09355: 9,14-Decaketide intermediate 1 <=> Tetracenomycin F2 + Acyl-carrier protein.
  Reaction R09311: (R)-Hemiketal <=> (R)-DNPA + H2O.
  Reaction R09344: 2,3-Dehydro-UWM6 + L-Isoleucine <=> Jadomycin A + CO2 + H2O.

## Other orthologs on the map
  flavin reductase (NADH) (ctcQ, K21297) [EC 1.5.1.36]

## Other compounds on the map
  Actinorhodin (C06691)
  Granaticin (C06799)
  Fridamycin E (C12451)
  Dihydrogranaticin (C18359)
  Nogalamycin (C18633)
  (R)-DNPA (C18835)

Name of this pathway: Biosynthesis of type II polyketide products
KEGG reference pathway map01057
Class: Metabolism > Metabolism of terpenoids and polyketides
